# NR1I2
Type: protein
Organism: Homo sapiens
Identifier: O75469
Protein name: Nuclear receptor subfamily 1 group I member 2

Curated causal relations that act on it:
1. bis(2-ethylhexyl) phthalate (chemical) up-regulates the activity of NR1I2 by chemical activation.
  Evidence (PMID 27551952; Chlorocebus aethiops, COS-1 cell): We discovered that di(2-ethylhexyl) phthalate (DEHP) and di-isononyl phthalate (DiNP), two of the highest volume production agents, were potent activators of human CAR2 (hCAR2), a unique human CAR splice variant and, to a lesser degree, human PXR (hPXR).
2. clotrimazole (chemical) up-regulates the activity of NR1I2 by chemical activation.
  Evidence (PMID 9770465; Homo sapiens): In addition to rifampicin, other known inducers of human CYP3A4 expression, including nifedipine and clotrimazole, also activated hPAR.
3. diisononyl phthalate (chemical) up-regulates the activity of NR1I2 by chemical activation.
  Evidence (PMID 27551952; Chlorocebus aethiops, COS-1 cell): We discovered that di(2-ethylhexyl) phthalate (DEHP) and di-isononyl phthalate (DiNP), two of the highest volume production agents, were potent activators of human CAR2 (hCAR2), a unique human CAR splice variant and, to a lesser degree, human PXR (hPXR).
4. lovastatin (chemical) up-regulates the activity of NR1I2 by chemical activation.
  Evidence (PMID 9727070; Chlorocebus aethiops, CV-1 cell): The antihypercholesterolemic drug lovastatin also activated hPXR as did phenobarbital and the organochlorine pesticide transnonachlor (Fig. 4 A). Thus, hPXR is activated by a remarkably diverse group of synthetic compounds that are known to induce CYP3A4 gene expression (Fig. 4 C).
5. mifepristone (chemical) up-regulates the activity of NR1I2 by chemical activation.
  Evidence (PMID 9727070; Chlorocebus aethiops, CV-1 cell): As shown in Fig. 4 A, hPXR was activated by the synthetic steroids dexamethasone, dexamethasone-t-butylacetate, PCN, RU486, spironolactone, and cyproterone-acetate. Dexamethasone-t-butylacetate and RU486 were the most efficacious activators of hPXR among the synthetic steroids tested.
6. mono(2-ethylhexyl) phthalate (chemical) up-regulates the activity of NR1I2 by chemical activation.
  Evidence (PMID 27551952; Chlorocebus aethiops, COS-1 cell): MEHP and MiNP exhibit potent activation of hCAR2 and hPXR with higher affinities for these receptors than for the hPPARs. The rank order potency for MEHP and MiNP was hCAR2 > hPXR > hPPARs.
7. monoisononyl phthalate (chemical) up-regulates the activity of NR1I2 by chemical activation.
  Evidence (PMID 27551952; Chlorocebus aethiops, COS-1 cell): MEHP and MiNP exhibit potent activation of hCAR2 and hPXR with higher affinities for these receptors than for the hPPARs. The rank order potency for MEHP and MiNP was hCAR2 > hPXR > hPPARs.
8. nifedipine (chemical) up-regulates the activity of NR1I2 by chemical activation.
  Evidence (PMID 9770465; Homo sapiens): In addition to rifampicin, other known inducers of human CYP3A4 expression, including nifedipine and clotrimazole, also activated hPAR.
9. phenobarbital (chemical) up-regulates the activity of NR1I2 by chemical activation.
  Evidence (PMID 9727070; Chlorocebus aethiops, CV-1 cell): The antihypercholesterolemic drug lovastatin also activated hPXR as did phenobarbital and the organochlorine pesticide transnonachlor (Fig. 4 A). Thus, hPXR is activated by a remarkably diverse group of synthetic compounds that are known to induce CYP3A4 gene expression (Fig. 4 C).
10. NR0B2 (Nuclear receptor subfamily 0 group B member 2) down-regulates NR1I2 by binding.
  Evidence (PMID 12805410; Homo sapiens): Our results suggest that shp is a negative regulator of pxr transcriptional activity. This conclusion derives from_ in vitro, cell culture, and_ in vivo_ experiments.
11. CDK2 (Cyclin-dependent kinase 2) destabilizes NR1I2 by phosphorylation at Ser350 (MQAISLFsPDRPGVL).
  Evidence (PMID 35053380; Homo sapiens): PXR Phosphorylation at S350 by CDK2 Triggers PXR Degradation via the Ubiquitin-Proteasome Pathway.
12. CDK5 (Cyclin-dependent kinase 5) down-regulates the activity of NR1I2 by phosphorylation.
  Evidence (PMID 20553580; in vitro): In vitro kinase assays showed that Cdk5 directly phosphorylates PXR. Taken together, these data indicate that Cdk5 negatively regulates PXR activity, and that inhibition of Cdk5 is at least partially responsible for flavonoids induced activation of PXR.